flavonol acylglucoside biosynthesis I-kaempferol derivatives

Organisms with evidence: Pinus sylvestris
Source: PlantCyc 17.0

Identifier: PWY-7168
Pathway class: Flavonol Biosynthesis
Linked pathways: kaempferol -> flavonol biosynthesis
Expected taxonomic range: Spermatophyta
References: PMID 16898012, 15752358

Summary:
Flavonol 3-glucosides esterified with hydroxycinnamic acids have been found very effective compounds in screening out ultraviolet-B radiation (280-320 nm). In Pinus sylvestris needles the most abundant UV-B protective pigments are mono- and diacylated flavonol 3-glucoside which are esterified with 4-coumarate and ferulate on the 3" and 6"-position of the glucose molecule. Especially the last acylation step generating the 3",6"-diacylated flavonol glucosides confers the molecule structures to efficient UV-B radiation absorbing compounds. The soluble and cell-wall bound flavonol acylglucosides are accumulating in the epidermal layer of the needles, hence efficiently shielding and protecting the mesophyll cells from UV-B radiation. Based on data obtained from UV experiments on Pinus sylvestris needles it appears that the soluble flavonol glucosides are first generated within the cell and then transported to the cell wall where the acylation with 4-coumarate and ferulate and association with cell wall components takes place [PMID 16898012]. UV-B radiation induces the formation of diacylated flavonol glucosides.,6 was strongly induced in primary needles after exposure to UV-B radiation whereas the content of hydroxycinnamic acids remained unchanged. The biosynthesis of acylated flavonol glucosides appears to occur in a seasonal fashion. The soluble flavonol glucosides, i.e. kaempferol-3-glucoside, isorhamnetin 3-O-glucoside and quercetin-3-glucoside peak in June at the beginning of needle development and act at this time as the prominent UV-screening pigments. In July the more effective diacylated flavonol glucosides, e.g.,6 are formed and resume the role of UV-protective pigments (see also flavonol acylglucoside biosynthesis II - isorhamnetin derivatives, flavonol acylglucoside biosynthesis III - quercetin derivatives). Three hydroxycinnamoyl transferases (HCT) have been identified and characterized in cell extracts of Pinus sylvestris needles. The HCT's catalyze the addition of 4-coumarate and ferulate in a position-specific manner and have been characterized as 3"-, 4"- and 6"-HCT's [PMID 15752358]. The 6"-HCT was inducible by UV-B radiation and present in the first year needle's development whereas the 3"-HCT was constitutively expressed and showed high values throughout a 2 year period of needle development [PMID 16898012]. The 4"-acylation was an unexpected activity as 4"-acylated compounds have not yet been identified in Pinus species. However, similar flavonol acylglucoside with the 4"-pattern have been found in broadleaf species such as oak indicating the potential occurrence of minor flavonol acylglucoside in other species as well.

Reactions in order:
1. UDP-α-D-glucose + kaempferol => kaempferol 3-O-β-D-glucoside + UDP + H+ (EC 2.4.1.91; RXN1F-461)
   enzyme: kaempferol 3-O-glucosyltransferase [Rosa hybrid cultivar], encoded by UF3GT2. Note: A cDNA library derived from young, colored leaves of Rosa hybrid cultivar was employed to identify potential flavonol 3-O-glucosyltransferases using UF3GT fragments from Gentiana as a template. The resulting cDNA was recombinantly expressed in yeast and studied with regard to molecular function and biochemical properties. The recombinant flavonol 3-O-glucosyltransferase (UF3GT2) demonstrated a strict substrate affinity towards flavonol aglycones such as quercetin (100% relative activity), myricetin (43%) and kaempferol (42%) and did not glucosylate anthocyanins. The formed 3-O-glucosides, i.e. quercetin-3-glucoside, kaempferol-3-glucoside and myricetin 3-O-glucoside have been found in various rose cultivars. UF3GT2 transcripts were found especially at stage 3 of flower development (sepals open and petals are pink) and were co-expressed along with flavonol synthase indicating their involvement in flower pigmentation processes. Phylogenetic analysis also pointed towards an early gene duplication from UF3GT1 (anthocyanidin 3-O-glucosyltransferase; Rosa hybrid cultivar) before speciation.
   enzyme: kaempferol 3-O-glucosyltransferase [Citrus x paradisi], encoded by F3OGT; inhibited by Cu2+, diacetyl, tetranitromethane, UDP (allosteric), 2,4-dinitrobenzenesulfonyl chloride, 5,5'-dithio-bis-2-nitrobenzoate, 1-fluoro-2,4-dinitrobenzene, Fe2+, Zn2+, N-bromosuccinimide, diethylpyrocarbonate; evidence: PMID 19733370. Note: A flavonol glucosyltransferase in Citrus paradise was identified and cloned using primers of a homologue glucosyltransferase from Citrus sinensis. The cDNA was expressed in Escherichia coli and shown to encode a flavonol 3-O-glucosyltransferase (F3OGT) with affinity towards the flavonol aglycones quercetin, kaempferol and myricetin catalyzing the formation of the corresponding 3-O-glucosides, i.e. quercetin-3-glucoside, kaempferol-3-glucoside and myricetin 3-O-glucoside. All other tested substrates, i.e. flavanone, dihydroflavonols, flavone, isoflavone and anthocyanidine were not accepted. The flavonol 3-O-glucosyltransferase regiospecifically glucosylated the flavonol 3-O position of ring C but was shown to depend in enzyme activity on the hydroxylation pattern of the B-ring. O-methylated flavonols (B-ring) were not accepted at all and the hydroxyl 3',4'-position (quercetin) was favored over both 4' (kaempferol) and 3',4',5'-position (myricetin). Quercetin was preferred under non-limiting substrate conditions whereas the enzyme exhibited the highest enzyme efficiency (Kcat/Km) towards kaempferol indicating a more efficient substrate binding at the active site than the other tested flavonols. Using inhibitors which are known to modify certain amino acids the importance of cysteine, histidine, arginine, tryptophan, and tyrosine residues for enzymatic activity was emphasized.
   enzyme: UDP-glucose:kaempferol 3-O-beta-D-glucosyltransferase [Citrus x paradisi], encoded by FGT; evidence: PMID 19733370. Note: A cDNA clone was isolated from Citrus x paradisi. The cDNA encoded a protein that is 96% homologous to C.sinensis FGT. The enzyme catalyzed the glycosylation of flavonol aglycones a quercetin, kaempferol and myricetin. This enzyme does not glucosylate the anthocyanadin, cyanidin unlike many FGT's isolated from other species.
   enzyme: flavonol 3-O-glucosyltransferase [Arabidopsis thaliana], encoded by UGT73B2 (AT4G34135); evidence: PMID 14697269. Note: The cDNA encoding a flavonol 3-O-glucosyltransferase (AtGT-1) was isolated from Arabidopsis thaliana. Its molecular function of attaching glucose to the 3-O-position of the C-ring was confirmed as recombinant protein expressed in E. coli. However, although the enzyme preferred to glucosylate the 3-O-position of flavonols such as kaempferol, quercetin and isorhamnetin, flavonoids missing the 3-hydroxyl group such as the flavanones eriodictyol and naringenin or the flavones luteolin and apigenin were glucosylated with high efficiency at the 7-O-position of the A-ring. In contrary to the reported substrate specificity of this enzyme another author reported the characterization of an enzyme encoded by the same locus (At4g34135) that has been specific for the 7-O-position (A-ring) of flavonols, flavanones and flavones but also had a lower affinity to glucosylate the 3-O-position (C-ring) of kaempferol and quercetin, eventually also forming the flavonol 3,5-diglucosides. The reversed position preference of the two reported enzymes originating from the same locus remains to be validated but may reflect the low substrate specificity of that glucosyltransferase (UGT73B2). Additional information: The Arabidopsis locus At4g34135 consists of two splice variants (At4g34135.1 and At4g34135.2)
   enzyme: flavonol 3-O-glucosyltransferase [Pisum sativum], gene not recorded; inhibited by UDP (allosteric), UDP; evidence: PMID 160697, 6462109. Note: Glucosyltransferases involved in the production of flavonol triglucoside have been identified in crude enzyme extracts from Pisum sativum seedlings. It could be shown that three different glucosyltransferases are involved in the sequential glucosylation of flavonol aglycones such as kaempferol, quercetin and myrecitin. The partially purified kaempferol 3-O-glucosyltransferase accepted only flavonol aglycones forming the corresponding flavonol 3-O-monoglucoside but was unable to glucosylate resultant mono- or diglucoside. Although the enzyme could use TDP-glucose, UDP-glucose was the preferred donor with a threefold higher rate of glucose incorporation.
2. (E)-4-coumaroyl-CoA + kaempferol 3-O-β-D-glucoside + H+ => kaempferol 3-O-(6"-O-4-coumaroyl)-glucoside + coenzyme A (EC 2.3.1; RXN-13950)
   enzyme: kaempferol 3-O-glucoside 6"-O-coumaroyltransferase [Pinus sylvestris], gene not recorded (protein flavonol 3-O-glucoside 6"-O-acyltransferase); evidence: PMID 15752358. Note: Hydroxycinnamoyltransferase (HCT) activities have been identified and characterized in crude cell extracts from needles of Pinus sylvestris. A partially purified HCT acting on flavonol 3-O-glucosides, i.e. kaempferol-3-glucoside, isorhamnetin 3-O-glucoside and quercetin-3-glucoside was able to catalyze the transfer of 4-coumarate via the donor 4-coumaryl-CoA specifically to the glucose 6"-position of the flavonol 3-glucosides forming the corresponding kaempferol 3-O-(6"-O-p-coumaroyl)-glucoside, isorhamnetin 3-O-(6"-O-p-coumaroyl)-glucoside and quercetin 3-O-(6"-O-p-coumaroyl)-glucoside. The 6"-O-acyltransferase also accepted feruloyl-CoA as donor with comparable affinity and catalyzed the transfer of ferulate to the glucose 6"-position generating kaempferol 3-O-(6"-O-feruloyl)-glucoside, isorhamnetin 3-O-(6"-O-feruloyl)-glucoside and quercetin 3-O-(6"-O-feruloyl)-glucoside from the non-acylated precursor flavonols kaempferol-3-glucoside, isorhamnetin 3-O-glucoside and quercetin-3-glucoside, respectively. The 6"-O-acyltransferase was inactive with monoacylated flavonol 3-O-glucosides which demonstrates that the acylation pattern of the flavonol glucosides is 6" followed by 3". The best substrate for the 6"-O-acyltransferase was quercetin-3-glucoside indicating that a more polar B-ring is advantageous for the activity of the 6"-acyltransferase. With about half of the relative activity the 6"-O-acyltransferase also accepted flavonol galactosides which shows that the orientation of the hydroxyl groups at 3" and 4" are not crucial for activity.
3. (E)-4-coumaroyl-CoA + kaempferol 3-O-(6"-O-4-coumaroyl)-glucoside => kaempferol 3-O-(4",6''-O-di-4-coumaroyl)-glucoside + coenzyme A (EC 2.3.1; RXN-13954)
   enzyme: kaempferol 3-O-(6"-O-p-coumaroyl)-glucoside 4"-coumaroyltransferase [Pinus sylvestris], gene not recorded (protein flavonol 3-O-glucoside 4"-O-coumaroyltransferase); evidence: PMID 15752358. Note: Hydroxycinnamoyltransferase (HCT) activities have been identified and characterized in crude cell extracts from needles of Pinus sylvestris. An HCT acting on flavonol 3-O-glucosides, i.e. kaempferol-3-glucoside, isorhamnetin 3-O-glucoside and quercetin-3-glucoside was able to catalyze the transfer of 4-coumarate via the donor 4-coumaryl-CoA specifically to the glucose 4"-position of the flavonol 3-glucosides forming the corresponding kaempferol 3-O-(4"-O-p-coumaroyl)-glucoside, isorhamnetin 3-O-(4"-O-p-coumaroyl)-glucoside and quercetin 3-O-(4"-O-p-coumaroyl)-glucoside. The 4"-O-coumaroyltransferase also catalyzed the 4"- acylation of kaempferol 3-O-(6"-O-p-coumaroyl)-glucoside yielding the diacylated compound,6.
4. feruloyl-CoA + kaempferol 3-O-β-D-glucoside + H+ => kaempferol 3-O-(6"-O-feruloyl)-glucoside + coenzyme A (EC 2.3.1; RXN-13951)
   enzyme: kaempferol 3-O-glucoside 6"-O-feruloyltransferase [Pinus sylvestris], gene not recorded (protein flavonol 3-O-glucoside 6"-O-acyltransferase); evidence: PMID 15752358. Note: Hydroxycinnamoyltransferase (HCT) activities have been identified and characterized in crude cell extracts from needles of Pinus sylvestris. A partially purified HCT acting on flavonol 3-O-glucosides, i.e. kaempferol-3-glucoside, isorhamnetin 3-O-glucoside and quercetin-3-glucoside was able to catalyze the transfer of 4-coumarate via the donor 4-coumaryl-CoA specifically to the glucose 6"-position of the flavonol 3-glucosides forming the corresponding kaempferol 3-O-(6"-O-p-coumaroyl)-glucoside, isorhamnetin 3-O-(6"-O-p-coumaroyl)-glucoside and quercetin 3-O-(6"-O-p-coumaroyl)-glucoside. The 6"-O-acyltransferase also accepted feruloyl-CoA as donor with comparable affinity and catalyzed the transfer of ferulate to the glucose 6"-position generating kaempferol 3-O-(6"-O-feruloyl)-glucoside, isorhamnetin 3-O-(6"-O-feruloyl)-glucoside and quercetin 3-O-(6"-O-feruloyl)-glucoside from the non-acylated precursor flavonols kaempferol-3-glucoside, isorhamnetin 3-O-glucoside and quercetin-3-glucoside, respectively. The 6"-O-acyltransferase was inactive with monoacylated flavonol 3-O-glucosides which demonstrates that the acylation pattern of the flavonol glucosides is 6" followed by 3". The best substrate for the 6"-O-acyltransferase was quercetin-3-glucoside indicating that a more polar B-ring is advantageous for the activity of the 6"-acyltransferase. With about half of the relative activity the 6"-O-acyltransferase also accepted flavonol galactosides which shows that the orientation of the hydroxyl groups at 3" and 4" are not crucial for activity.
   follows step 1
5. (E)-4-coumaroyl-CoA + kaempferol 3-O-(6"-O-feruloyl)-glucoside => kaempferol 3-O-(3"-O-4-coumaroyl, 6"-O-feruloyl)-glucoside + coenzyme A (EC 2.3.1; RXN-13953)
   enzyme: kaempferol 3-O-(6"-O-feruloyl)-glucoside 3"-coumaroyltransferase [Pinus sylvestris], gene not recorded (protein flavonol 3-O-glucoside 3"-O-coumaroyltransferase); evidence: PMID 15752358. Note: Hydroxycinnamoyltransferase (HCT) activities have been identified and characterized in crude cell extracts from needles of Pinus sylvestris. A partially purified HCT acting on flavonol 3-O-glucosides, i.e. kaempferol-3-glucoside, isorhamnetin 3-O-glucoside and quercetin-3-glucoside was able to catalyze the transfer of 4-coumarate via the donor 4-coumaryl-CoA specifically to the glucose 3"-position of the flavonol 3-glucosides forming the corresponding kaempferol 3-O-(3"-O-p-coumaroyl)-glucoside, isorhamnetin 3-O-(3"-O-p-coumaroyl)-glucoside and quercetin 3-O-(3'-O-p-coumaroyl)-glucoside. The 3"-O-coumaroyltransferase also catalyzed 6"-monoacylated (coumaroyl) flavonols such as kaempferol 3-O-(6"-O-p-coumaroyl)-glucoside, isorhamnetin 3-O-(6"-O-p-coumaroyl)-glucoside and quercetin 3-O-(3',6"-O-di-p-coumaroyl)-glucoside forming the 3",6"-diacylated flavonols,6,,6 and quercetin 3-O-(3',6"-O-di-p-coumaroyl)-glucoside, respectively. 6"-monoacylated (feruloyl) flavonols were also accepted yielding -O-p-coumaroyl, 6, -O-p-coumaroyl, 6 and -O-p-coumaroyl, 6 from the corresponding monoacylated flavonols kaempferol 3-O-(6"-O-feruloyl)-glucoside, isorhamnetin 3-O-(6"-O-feruloyl)-glucoside and quercetin 3-O-(6"-O-feruloyl)-glucoside. The 3"-O-coumaroyltransferase exhibited a considerably higher affinity towards 4-coumaryl-CoA than feruloyl-CoA. Consequently, although being able to produce 3"-ferulated flavonols with low effectivity in vitro such compounds have not been found in pine trees. The 3"-O-coumaroyltransferase showed a higher activity with kaempferol- and isorhamnetin 3-O-glucoside than with quercetin-3-glucoside indicating the importance of an more lipophilic B-ring for activity. In addition, the 3"-O-coumaroyltransferase was much less active when the hydroxyl group at position 4" had a axial configuration (e.g. kaempferol 3-O-β-D-galactoside) rather than a equatorial configuration (e.g. kaempferol-3-glucoside).
6. (E)-4-coumaroyl-CoA + kaempferol 3-O-(6"-O-4-coumaroyl)-glucoside => kaempferol 3-O-(3",6"-O-di-4-coumaroyl)-glucoside + coenzyme A (EC 2.3.1; RXN-13952)
   enzyme: kaempferol 3-O-(6"-O-p-coumaroyl)-glucoside 3"-coumaroyltransferase [Pinus sylvestris], gene not recorded (protein flavonol 3-O-glucoside 3"-O-coumaroyltransferase); evidence: PMID 15752358. Note: Hydroxycinnamoyltransferase (HCT) activities have been identified and characterized in crude cell extracts from needles of Pinus sylvestris. A partially purified HCT acting on flavonol 3-O-glucosides, i.e. kaempferol-3-glucoside, isorhamnetin 3-O-glucoside and quercetin-3-glucoside was able to catalyze the transfer of 4-coumarate via the donor 4-coumaryl-CoA specifically to the glucose 3"-position of the flavonol 3-glucosides forming the corresponding kaempferol 3-O-(3"-O-p-coumaroyl)-glucoside, isorhamnetin 3-O-(3"-O-p-coumaroyl)-glucoside and quercetin 3-O-(3'-O-p-coumaroyl)-glucoside. The 3"-O-coumaroyltransferase also catalyzed 6"-monoacylated (coumaroyl) flavonols such as kaempferol 3-O-(6"-O-p-coumaroyl)-glucoside, isorhamnetin 3-O-(6"-O-p-coumaroyl)-glucoside and quercetin 3-O-(3',6"-O-di-p-coumaroyl)-glucoside forming the 3",6"-diacylated flavonols,6,,6 and quercetin 3-O-(3',6"-O-di-p-coumaroyl)-glucoside, respectively. 6"-monoacylated (feruloyl) flavonols were also accepted yielding -O-p-coumaroyl, 6, -O-p-coumaroyl, 6 and -O-p-coumaroyl, 6 from the corresponding monoacylated flavonols kaempferol 3-O-(6"-O-feruloyl)-glucoside, isorhamnetin 3-O-(6"-O-feruloyl)-glucoside and quercetin 3-O-(6"-O-feruloyl)-glucoside. The 3"-O-coumaroyltransferase exhibited a considerably higher affinity towards 4-coumaryl-CoA than feruloyl-CoA. Consequently, although being able to produce 3"-ferulated flavonols with low effectivity in vitro such compounds have not been found in pine trees. The 3"-O-coumaroyltransferase showed a higher activity with kaempferol- and isorhamnetin 3-O-glucoside than with quercetin-3-glucoside indicating the importance of an more lipophilic B-ring for activity. In addition, the 3"-O-coumaroyltransferase was much less active when the hydroxyl group at position 4" had a axial configuration (e.g. kaempferol 3-O-β-D-galactoside) rather than a equatorial configuration (e.g. kaempferol-3-glucoside).
   follows step 2
7. (E)-4-coumaroyl-CoA + kaempferol 3-O-β-D-glucoside + H+ => kaempferol 3-O-(3"-O-4-coumaroyl)-glucoside + coenzyme A (EC 2.3.1; RXN-13949)
   enzyme: kaempferol 3-O-glucoside 3"-O-coumaroyltransferase [Pinus sylvestris], gene not recorded (protein flavonol 3-O-glucoside 3"-O-coumaroyltransferase); evidence: PMID 15752358. Note: Hydroxycinnamoyltransferase (HCT) activities have been identified and characterized in crude cell extracts from needles of Pinus sylvestris. A partially purified HCT acting on flavonol 3-O-glucosides, i.e. kaempferol-3-glucoside, isorhamnetin 3-O-glucoside and quercetin-3-glucoside was able to catalyze the transfer of 4-coumarate via the donor 4-coumaryl-CoA specifically to the glucose 3"-position of the flavonol 3-glucosides forming the corresponding kaempferol 3-O-(3"-O-p-coumaroyl)-glucoside, isorhamnetin 3-O-(3"-O-p-coumaroyl)-glucoside and quercetin 3-O-(3'-O-p-coumaroyl)-glucoside. The 3"-O-coumaroyltransferase also catalyzed 6"-monoacylated (coumaroyl) flavonols such as kaempferol 3-O-(6"-O-p-coumaroyl)-glucoside, isorhamnetin 3-O-(6"-O-p-coumaroyl)-glucoside and quercetin 3-O-(3',6"-O-di-p-coumaroyl)-glucoside forming the 3",6"-diacylated flavonols,6,,6 and quercetin 3-O-(3',6"-O-di-p-coumaroyl)-glucoside, respectively. 6"-monoacylated (feruloyl) flavonols were also accepted yielding -O-p-coumaroyl, 6, -O-p-coumaroyl, 6 and -O-p-coumaroyl, 6 from the corresponding monoacylated flavonols kaempferol 3-O-(6"-O-feruloyl)-glucoside, isorhamnetin 3-O-(6"-O-feruloyl)-glucoside and quercetin 3-O-(6"-O-feruloyl)-glucoside. The 3"-O-coumaroyltransferase exhibited a considerably higher affinity towards 4-coumaryl-CoA than feruloyl-CoA. Consequently, although being able to produce 3"-ferulated flavonols with low effectivity in vitro such compounds have not been found in pine trees. The 3"-O-coumaroyltransferase showed a higher activity with kaempferol- and isorhamnetin 3-O-glucoside than with quercetin-3-glucoside indicating the importance of an more lipophilic B-ring for activity. In addition, the 3"-O-coumaroyltransferase was much less active when the hydroxyl group at position 4" had a axial configuration (e.g. kaempferol 3-O-β-D-galactoside) rather than a equatorial configuration (e.g. kaempferol-3-glucoside).
   follows step 1
8. (E)-4-coumaroyl-CoA + kaempferol 3-O-β-D-glucoside + H+ => kaempferol 3-O-(4"-O-4-coumaroyl)-glucoside + coenzyme A (EC 2.3.1; RXN-13948)
   enzyme: kaempferol 3-O-glucoside 4"-O-coumaroyltransferase [Pinus sylvestris], gene not recorded (protein flavonol 3-O-glucoside 4"-O-coumaroyltransferase); evidence: PMID 15752358. Note: Hydroxycinnamoyltransferase (HCT) activities have been identified and characterized in crude cell extracts from needles of Pinus sylvestris. An HCT acting on flavonol 3-O-glucosides, i.e. kaempferol-3-glucoside, isorhamnetin 3-O-glucoside and quercetin-3-glucoside was able to catalyze the transfer of 4-coumarate via the donor 4-coumaryl-CoA specifically to the glucose 4"-position of the flavonol 3-glucosides forming the corresponding kaempferol 3-O-(4"-O-p-coumaroyl)-glucoside, isorhamnetin 3-O-(4"-O-p-coumaroyl)-glucoside and quercetin 3-O-(4"-O-p-coumaroyl)-glucoside. The 4"-O-coumaroyltransferase also catalyzed the 4"- acylation of kaempferol 3-O-(6"-O-p-coumaroyl)-glucoside yielding the diacylated compound,6.
   follows step 1

Genes (4): UF3GT2, F3OGT, FGT, UGT73B2
